Relations of Homo sapiens EEFSEC in Comparative Toxicogenomics Database, through Pathway Commons
Pathway Commons computed the links between genes from records about chemicals. Many just mean that two genes share a chemical or a treatment in the cited papers.

EEFSEC is affected by 2,2',4,4'-Tetrabromodiphenyl ether [PMID 31675489]; 2,4-dibromophenyl 2,4,6-tribromophenyl ether [PMID 31675489]; 3,3',5,5'-tetrabromobisphenol A [PMID 31675489]; Aflatoxin B2 alpha [PMID 30157460]; Arsenic [PMID 25304211]; CGP 52608 [PMID 28238834]; aflatoxin B1 [PMID 20106945, 27153756]; all-trans-retinoic acid [PMID 33167477]; aristolochic acid A [PMID 33212167]; benzo[a]pyrene [PMID 20106945, 21632981, 32234424]; butanal [PMID 26079696]; cisplatin [PMID 19561079]; doxorubicin [PMID 29803840]; ivermectin [PMID 32959892]; methylisothiazolinone [PMID 31629900]; sodium arsenite [PMID 34032870]; urethane [PMID 28818685]; valproic acid [PMID 17292431, 25979313, 28001369, 29154799].
EEFSEC is in a complex with RORA.